Regulon: Fur regulon
Organism: Bacteroides pectinophilus ATCC 43243
Source: RegPrecise 3
Regulator type: Transcription factor
Regulation mode: repressor
Size: 8 genes in 3 operons
Method: comparative genomics reconstruction; positions are relative to the first gene's start codon
Biological process: Iron homeostasis
Effector: Iron ion, (Fe2+)
Regulator family: FUR
Regulator locus tag: BACPEC_02639
Regulog: Fur - Clostridia-3

Regulated operons:
Operon feoB2
  Site: ATTGATAATGATAATCAAT at -82 (score 5.9)
  feoB2 (BACPEC_00869): Ferrous iron transport protein B
Operon BACPEC_03058-COG2217
  Site: AATGATAAAATTTATCATC at -100 (score 5.7)
  BACPEC_03058: hypothetical protein
  COG2217 (BACPEC_03059): Cation transporting ATPase
Operon BACPEC_02635-feoA-feoB-BACPEC_02638-fur
  Site: AATGATAATCATTTACAAT at -38 (score 5.3)
  BACPEC_02635: hypothetical protein
  feoA (BACPEC_02636): Ferrous iron transport protein A
  feoB (BACPEC_02637): Ferrous iron transport protein B
  BACPEC_02638: hypothetical protein
  fur (BACPEC_02639): Transcriptional regulator for iron transport and metabolism, Fur family
